Target: EP300
Organism: Homo sapiens
Identifier: Q09472
Protein name: Histone acetyltransferase p300

Regulation collected from pathway and interaction resources:
1. TP53 (Cellular tumor antigen p53) activates or inhibits EP300 [BioGRID, DIP, HINT, HPRD, InnateDB, IntAct, Lit-BM-17, MPPI, SPIKE, Wang; PMID 12162806, 12724314, 15337767, 16024799, 17438265, 18391200, 18612383, 21471221, 37156774, 9288740, 11070080, 19217391, 19234109, 25651062, 26302407, 10490106, 10518217, 10706102, 11433299, 11782467, 11804596, 11907332, 12499368, 12501250, 12690203, 14612423, 14759370, 15186775, 15509808, 15542844, 15558054, 15664194, 15965232, 16135789, 16543236, 16611888, 16782091, 17189186, 17452980, 17906639, 18485870, 19218448, 19339993, 19805293, 23307557, 23329847, 23796514, 23870121, 24821727, 25288747, 25753752, 26625199, 28757384, 31314496, 9194564, 9194565, 9652736, 9744860, 9809062, 9891054, 10942770, 16438982, 21187340, 23148227, 23010591, 11359905, 15295102, 16537920, 16678111, 16928824, 16959611, 17977830, 18243116, 20234175, 22013068, 22074660, 22266186, 22731250, 23402884, 23728348, 23880760, 25156994, 25867071, 26229107, 27818144, 10648616, 12574133, 16713569]
2. EP300 (Histone acetyltransferase p300) activates EP300 [BioGRID, HINT, HPRD, HPRD-phos, Lit-BM-17, NetPath, SIGNOR, dbPTM, iPTMnet; PMID 10567538, 17065153, 10490106, 10545121, 10779504, 11433299, 11689449, 11804596, 12384515, 15004546, 15286281, 15664194, 15951563, 16543236, 18815279, 19805293, 21791614, 22100894, 22464331, 23870121, 23934153, 28766825, 28844863, 29033323, 29746960, 30323286, 31649965, 32238831, 33631370, 35413416, 36572866, 38664416, 9812974, 19608861, 17510411, 11564735, 17469184, 18451177, 20333651, 28045112, 16916647]
3. SMAD3 (SMAD family member 3) activates EP300 [BioGRID, HINT, HPRD, Lit-BM-17, NetPath, SPIKE, Wang; PMID 15133024, 15345715, 16876108, 10497242, 10575014, 11058129, 15688032, 16109717, 9679056, 9843571, 11134049, 12743039, 15588252, 15623506, 15824515, 17469184, 20564330, 21567395]
4. AKT1 (RAC-alpha serine/threonine-protein kinase) activates EP300 [BioGRID, HINT, HPRD, NetPath, NetworKIN, PhosphoPoint, PhosphoSite, REACH, SIGNOR, SPIKE, Wang, iPTMnet, phosphoELM; PMID 11116148, 18182168, 21901101, 15224190, 21775285, 17570479, 20333651, 16024795, 16926151, 17623675, 23275565, 25904863, 17964260, 19158375]
5. CCNA2 (Cyclin-A2) acts on EP300 [ACSN, HINT; PMID 11980909, 15123636, 15133492, 15558010, 15840440, 16123593, 16135794, 16213134, 9556498, 9736735, 15286281, 33961781]
6. CDK2 (Cyclin-dependent kinase 2) acts on EP300 [ACSN, BioGRID, HINT, HPRD, IntAct, SPIKE; PMID 11980909, 15123636, 15133492, 15558010, 15840440, 16123593, 16135794, 16213134, 9556498, 9736735, 10330164, 33961781]
7. PRKCA (Protein kinase C alpha type) acts on EP300 [BEL-Large-Corpus, BioGRID, HPRD, NetworKIN, PhosphoNetworks, PhosphoSite, REACH, Sparser, iPTMnet, phosphoELM; PMID 11020388, 12379484, 12590608, 15006641, 17570479, 11518699, 21940946, 22465714, 33355181, 34261798, 15212693, 17434128]
8. ATM (Serine-protein kinase ATM) activates EP300 [ACSN, PhosphoSite, REACH, SIGNOR, SPIKE, Sparser, iPTMnet; PMID 15140942, 15494392, 15838517, 20471956, 21108945, 29590107, 26170237, 27220480]
9. CARM1 (Histone-arginine methyltransferase CARM1) activates EP300 [Cui2007, HINT, HPRD, Lit-BM-17, SPIKE, Wang, dbPTM; PMID 11701890, 11997499, 15616592, 15731352, 16923966, 28844863, 18280497, 21988832]
10. IRF3 (Interferon regulatory factor 3) activates EP300 [HINT, HPRD, InnateDB, KEGG-MEDICUS; PMID 10024886, 11314014, 11940575, 12473110, 21903422, 9463386, 9660935, 9488451]
11. KAT2B (Histone acetyltransferase KAT2B) activates EP300 [BioGRID, HINT, HPRD, NetPath, SPIKE, Wang; PMID 20870727, 12419806, 12888487, 21413932, 8684459, 9267036, 14500836, 17496784]
12. MDM2 (E3 ubiquitin-protein ligase Mdm2) inhibits EP300 [Cui2007, HINT, HPRD, SIGNOR, SPIKE, Wang; PMID 11070080, 15013777, 15154850, 15286281, 28196907, 9809062, 16713569]
13. PRKCD (Protein kinase C delta type) inhibits EP300 [BEL-Large-Corpus, HPRD, HPRD-phos, PhosphoNetworks, PhosphoPoint, PhosphoSite, REACH, RLIMS-P, SIGNOR, Sparser, iPTMnet, phosphoELM; PMID 11020388, 12379484, 12590608, 15006641, 15212693, 17434128, 18053091]
14. SMAD2 (SMAD family member 2) activates EP300 [CancerCellMap, HINT, HPRD, Lit-BM-17, NetPath, SPIKE, Wang; PMID 10199400, 9679056, 11264182, 11371641, 12237408, 15623506, 21988832]
15. CTNNB1 (Catenin beta-1) activates EP300 [BioGRID, CancerCellMap, HINT, HPRD, InnateDB, SIGNOR, Wang; PMID 15806138, 15060161, 11050151, 12408825, 10775268]
16. MAML1 (Mastermind-like protein 1) activates EP300 [BioGRID, CancerCellMap, HINT, HPRD, SIGNOR, Wang; PMID 12391150, 12050117, 15546612, 16530044, 19304754]
17. PCNA (DNA sliding clamp PCNA) inhibits EP300 [HINT, HPRD, SPIKE; PMID 11268218, 12937166, 18263614, 24939902, 16713569]
18. PRKAA1 (5'-AMP-activated protein kinase catalytic subunit alpha-1) inhibits EP300 [HPRD, PhosphoSite, SIGNOR, iPTMnet, phosphoELM; PMID 11020388, 12379484, 12590608, 15006641, 21940946]
19. PRKAA2 (5'-AMP-activated protein kinase catalytic subunit alpha-2) acts on EP300 [PhosphoSite, dbPTM; PMID 11020388, 12379484, 12590608, 15006641, 11518699]
20. CAMK1 (Calcium/calmodulin-dependent protein kinase type 1) acts on EP300 [PhosphoPoint, PhosphoSite; PMID 11020388, 12379484, 12590608, 15006641]
21. CAMK1D (Calcium/calmodulin-dependent protein kinase type 1D) acts on EP300 [PhosphoPoint, PhosphoSite; PMID 11020388, 12379484, 12590608, 15006641]
22. CAMK1G (Calcium/calmodulin-dependent protein kinase type 1G) acts on EP300 [PhosphoPoint, PhosphoSite; PMID 11020388, 12379484, 12590608, 15006641]
23. SMAD4 (SMAD family member 4) activates EP300 [BioGRID, CancerCellMap, HINT, HPRD, InnateDB, NetPath, Wang; PMID 36916236, 9843571, 19419955, 9679056]
24. ATF4 (Cyclic AMP-dependent transcription factor ATF-4) inhibits EP300 [HINT, Wang; PMID 10350644, 14630807, 16219772]
25. EID1 (EP300-interacting inhibitor of differentiation 1) inhibits EP300 [HINT, HPRD, SIGNOR; PMID 11073989, 11073990, 11964378]
26. HIPK2 (Homeodomain-interacting protein kinase 2) activates EP300 [IntAct, PhosphoSite, SIGNOR, SPIKE; PMID 16917507, 29394256, 20573984]
27. AKT2 (RAC-beta serine/threonine-protein kinase) activates EP300 [SIGNOR, iPTMnet; PMID 16926151, 17964260]
28. CDK1 (Cyclin-dependent kinase 1) inhibits EP300 [PhosphoSite, REACH, RLIMS-P, SIGNOR, Sparser, iPTMnet; PMID 24530506, 27220480]
29. HDAC3 (Histone deacetylase 3) activates EP300 [Cui2007, HINT, Wang; PMID 17158926, 18542060]
30. ING2 (Inhibitor of growth protein 2) activates EP300 [HPRD, SPIKE; PMID 16024799, 16782091]
31. MAPK1 (Mitogen-activated protein kinase 1) activates EP300 [HINT, PhosphoSite, SIGNOR, Wang, iPTMnet; PMID 12588875, 17623675]
32. SENP3 (Sentrin-specific protease 3) activates EP300 [HINT, HPRD, HPRD-phos, SPIKE; PMID 15632193, 19680224]
33. SIRT1 (NAD-dependent protein deacetylase sirtuin-1) inhibits EP300 [BioGRID, HINT, HPRD, HPRD-phos, IntAct, SIGNOR, Wang; PMID 15632193, 19047049]
34. SKI (Ski oncogene) inhibits EP300 [NetPath, SIGNOR; PMID 17469184, 10575014]
35. SKP2 (S-phase kinase-associated protein 2) inhibits EP300 [BioGRID, HINT, Wang; PMID 26593157, 22770219]
36. TADA3 (Transcriptional adapter 3) activates EP300 [HPRD, KEGG-MEDICUS, SPIKE; PMID 11707411, 16713569]
37. ASF1A (Histone chaperone ASF1A) activates EP300 [SPIKE; PMID 19270680]
38. BRD3 (Bromodomain-containing protein 3) activates EP300 [SIGNOR; PMID 28045112]
39. BRD4 (Bromodomain-containing protein 4) activates EP300 [SIGNOR; PMID 32544088]
40. BRMS1 (Breast cancer metastasis-suppressor 1) inhibits EP300 [SIGNOR; PMID 23269275]
41. CAMK4 (Calcium/calmodulin-dependent protein kinase type IV) acts on EP300 [PhosphoPoint, PhosphoSite, phosphoELM; PMID 12590608]
42. CDK9 (Cyclin-dependent kinase 9) activates EP300 [SIGNOR; PMID 35745840]
43. CTBP1 (C-terminal-binding protein 1) inhibits EP300 [HPRD, Wang; PMID 15834423]
44. CUL1+RBX1+SKP1 complex inhibits EP300 [SIGNOR; PMID 18809579]
45. DTX1 (E3 ubiquitin-protein ligase DTX1) activates EP300 [CancerCellMap, HPRD, Lit-BM-17, NetPath, SIGNOR, SPIKE, Wang; PMID 11564735]
46. FBXO3 (F-box only protein 3) inhibits EP300 [SIGNOR; PMID 18809579]
47. HIF1AN (Hypoxia-inducible factor 1-alpha inhibitor) inhibits EP300 [SPIKE; PMID 12573436]
48. MAP2K1 (Dual specificity mitogen-activated protein kinase kinase 1) acts on EP300 [HPRD, PhosphoPoint; PMID 11278389]
49. MAPK3 (Mitogen-activated protein kinase 3) activates EP300 [PhosphoSite, Wang, iPTMnet; PMID 24530506]
50. MDM4 (Protein Mdm4) inhibits EP300 [HPRD, Wang; PMID 12483531]
51. MN1 (Transcriptional activator MN1) activates EP300 [HPRD, SIGNOR; PMID 12569362]
52. PRKAB1 (5'-AMP-activated protein kinase subunit beta-1) acts on EP300 [dbPTM; PMID 11518699]
53. PTMS (Parathymosin) activates EP300 [SIGNOR; PMID 16150697]
54. ROCK2 (Rho-associated protein kinase 2) activates EP300 [SIGNOR; PMID 16574662]
55. RPS6KA5 (Ribosomal protein S6 kinase alpha-5) acts on EP300 [HPRD, PhosphoPoint; PMID 12569367]
56. RPS6KA6 (Ribosomal protein S6 kinase alpha-6) inhibits EP300 [SIGNOR, Sparser; PMID 34261798]
57. SGK1 (Serine/threonine-protein kinase Sgk1) acts on EP300 [Sparser, iPTMnet; PMID 33266470]
58. SIK2 (Serine/threonine-protein kinase SIK2) inhibits EP300 [REACH, RLIMS-P, SIGNOR, Sparser; PMID 26983400]
59. TTC5 (Tetratricopeptide repeat protein 5) activates EP300 [SIGNOR; PMID 15448695]
60. USP24 (Ubiquitin carboxyl-terminal hydrolase 24) activates EP300 [SIGNOR; PMID 27991932]
61. ZFPM2 (Zinc finger protein ZFPM2) inhibits EP300 [HPRD, Wang; PMID 15220332]
62. Signalling regulators without a cited paper, each activates EP300: ARHGEF7 [Cui2007, Wang]; CD40, MAPK14, PRKACA, PRKACB, PRKACG, PRKX, TGFB1 [Wang]
63. Signalling regulators without a cited paper, each inhibits EP300: ASPH, CREB3, CREB3L1, CREB3L2, CREB3L3, CREB3L4, CREB5, IFNG [Wang]
64. Signalling regulators without a cited paper, each acts on EP300: CAMKK1 [phosphoELM]; MAPK11, PRKCI [PhosphoSite]; PDK1 [HPRD, PhosphoSite, phosphoELM]; PRKCQ [iPTMnet]
65. EGR1 (Early growth response protein 1) induces transcription of EP300 [Pavlidis2021, TFactS, TRRUST, DoRothEA confidence A; PMID 15225550, 15635605, 18798221, 20414733]
66. BRCA1 (Breast cancer type 1 susceptibility protein) induces transcription of EP300 [TRRUST; PMID 11405179, 11782371]
67. AR (Androgen receptor) induces transcription of EP300 [TRRUST, DoRothEA confidence D; PMID 22334658]
68. CREBBP (Histone lysine acetyltransferase CREBBP) induces transcription of EP300 [TRRUST; PMID 15154850]
69. FLI1 (Friend leukemia integration 1 transcription factor) induces transcription of EP300 [TRRUST, DoRothEA confidence D; PMID 24058639]
70. MYC (Myc proto-oncogene protein) induces transcription of EP300 [TRRUST, DoRothEA confidence D; PMID 12776737]
71. NUPR1 (Nuclear protein 1) induces transcription of EP300 [TRRUST; PMID 22858377]
72. PML (Protein PML) induces transcription of EP300 [TRRUST; PMID 18809579]
73. YY1 (Transcriptional repressor protein YY1) induces transcription of EP300 [ARACNe-GTEx, DoRothEA-A, HOCOMOCO, JASPAR, ORegAnno, DoRothEA confidence A; PMID 22951020]
74. hsa-miR-150 targets the mRNA of EP300 [miRTarBase; PMID 23211718, 27285761]
75. hsa-miR-125a targets the mRNA of EP300 [ncRDeathDB; PMID 25531695]
76. hsa-miR-132 targets the mRNA of EP300 [ncRDeathDB; PMID 23585551]
77. hsa-miR-132* targets the mRNA of EP300 [ncRDeathDB; PMID 23585551]
78. hsa-miR-212-3p targets the mRNA of EP300 [ncRDeathDB; PMID 23585551]
79. hsa-miR-212-5p targets the mRNA of EP300 [ncRDeathDB; PMID 23585551]
80. hsa-miR-574-3p targets the mRNA of EP300 [miRTarBase; PMID 23554959]
81. HOTAIR acts on EP300 [ncRDeathDB; PMID 23375982]
82. Phosphorylation at Ser12 by MAPK11 [PhosphoSite]
83. Phosphorylation at Ser24 by CAMK4 [KEA, phosphoELM; PMID 12590608]; CAMKK1 [phosphoELM]
84. Phosphorylation at Ser89 by PRKCD [BEL-Large-Corpus, HPRD, KEA, PhosphoSite, REACH, RLIMS-P, SIGNOR, Sparser, phosphoELM; PMID 11020388, 12379484, 12590608, 15006641, 15212693, 17434128, 18053091]; PRKCA [BEL-Large-Corpus, HPRD, KEA, PhosphoSite, REACH, Sparser, phosphoELM; PMID 11020388, 12379484, 12590608, 15006641, 15212693, 17434128]; PRKAB1 [KEA, dbPTM; PMID 11020388, 12379484, 12590608, 15006641, 11518699]; PRKAA2 [KEA, dbPTM; PMID 11020388, 12379484, 12590608, 15006641, 11518699]; PRKAA1 [HPRD, KEA, PhosphoSite, SIGNOR, phosphoELM; PMID 11020388, 12379484, 12590608, 15006641, 21940946]; CAMK1 [KEA; PMID 11020388, 12379484, 12590608, 15006641]; CAMK1D [KEA; PMID 11020388, 12379484, 12590608, 15006641]; CAMK1G [KEA; PMID 11020388, 12379484, 12590608, 15006641]; SIK2 [REACH, RLIMS-P, SIGNOR, Sparser; PMID 26983400]; RPS6KA6 [PhosphoSite, SIGNOR, Sparser; PMID 34261798]; PRKCI [PhosphoSite]
85. Phosphorylation at Ser106 by ATM [PhosphoSite, REACH, SIGNOR, Sparser; PMID 20471956, 21108945, 26170237, 27220480]
86. Phosphorylation at Thr317 by MAPK1 [PhosphoSite]
87. Methylation at Arg580 by CARM1 [dbPTM; PMID 11701890]
88. Methylation at Arg604 by CARM1 [dbPTM; PMID 11701890]
89. Phosphorylation at Thr938 by MAPK1 [PhosphoSite]
90. Deacetylation at Lys1020 by SIRT1 [HPRD, SIGNOR; PMID 15632193, 19047049]
91. Sumoylation at Lys1020 by SENP3 [HPRD; PMID 15632193]
92. Deacetylation at Lys1024 by SIRT1 [HPRD, SIGNOR; PMID 15632193, 19047049]
93. Sumoylation at Lys1024 by SENP3 [HPRD; PMID 15632193]
94. Phosphorylation at Ser1038 by CDK1 [PhosphoSite, REACH, RLIMS-P, SIGNOR, Sparser; PMID 24530506, 27220480]; MAPK1 [PhosphoSite]; MAPK3 [PhosphoSite]
95. Acetylation at Lys1499 by EP300 [HPRD; PMID 15004546, 19608861]
96. Acetylation at Lys1542 by EP300 [HPRD; PMID 15004546, 19608861]
97. Acetylation at Lys1546 by EP300 [HPRD; PMID 15004546, 19608861]
98. Acetylation at Lys1549 by EP300 [HPRD; PMID 15004546, 19608861]
99. Acetylation at Lys1550 by EP300 [HPRD; PMID 15004546, 19608861]
100. Acetylation at Lys1554 by EP300 [HPRD; PMID 15004546, 19608861]
101. Acetylation at Lys1555 by EP300 [HPRD; PMID 15004546, 19608861]
102. Acetylation at Lys1558 by EP300 [HPRD; PMID 15004546, 19608861]
103. Acetylation at Lys1560 by EP300 [HPRD; PMID 15004546, 19608861]
104. Phosphorylation at Ser1834 by AKT1 [HPRD, KEA, PhosphoSite, REACH, SIGNOR, phosphoELM; PMID 11116148, 17570479, 16926151, 25904863]; AKT2 [SIGNOR; PMID 16926151]; PDK1 [HPRD, PhosphoSite, phosphoELM]
105. Phosphorylation at Thr1960 by MAPK1 [PhosphoSite]
106. Phosphorylation at Ser2039 by CDK1 [PhosphoSite, REACH, SIGNOR, Sparser; PMID 24530506, 27220480]; MAPK1 [PhosphoSite]; MAPK3 [PhosphoSite]
107. Methylation at Arg2142 by CARM1 [dbPTM; PMID 15731352]
108. Phosphorylation at Ser2279 by MAPK1 [PhosphoSite, SIGNOR; PMID 17623675]; HIPK2 [PhosphoSite]
109. Phosphorylation at Ser2315 by MAPK1 [PhosphoSite, SIGNOR; PMID 17623675]
110. Phosphorylation at Ser2366 by MAPK1 [PhosphoSite, SIGNOR; PMID 17623675]
111. Binding partners, no direction known: AHR [HINT, HPRD, Lit-BM-17; PMID 10999956, 21988832]; ASCL1 [HPRD, NetPath; PMID 11564735]; ATF5 [HINT, Lit-BM-17; PMID 21791614, 21988832]; AUTS2 [HINT, IntAct; PMID 25519132, 34637754]; BRCA1 [HINT, HPRD, SPIKE; PMID 10655477, 15286281, 16713569]; CALCOCO1 [HPRD, Lit-BM-17; PMID 16931570, 16717280]; CEBPB [HINT, HPRD, Wang; PMID 14630807, 9343424]; CITED1 [CancerCellMap, HINT, HPRD, NetPath, Wang; PMID 10722728, 33961781]; CITED2 [HINT, HPRD, Lit-BM-17, SPIKE; PMID 10593900, 11744733, 12586840, 12778114, 15154850, 22075993, 25956243, 9887100, 26496610, 17145710]; CITED4 [HPRD, Lit-BM-17; PMID 11744733]; COPS6 [HPRD, SPIKE; PMID 16169070]; CREB1 [HINT, InnateDB, Lit-BM-17, SPIKE, Wang; PMID 11313407, 12665587, 17476304, 7870179, 10506141, 21212407, 21268077, 22787115]; CREBBP [Cui2007, HINT, HPRD, Wang; PMID 25314079, 35914814, 9267036]; CRX [BioGRID, HPRD; PMID 10708567]; DDB2 [SPIKE; PMID 11425514]; DDIT3 [BioGRID, HINT, Lit-BM-17; PMID 24270407, 15286281, 17872950, 21988832]; DDIT3 [BioGRID, HINT, Lit-BM-17; PMID 24270407, 15286281, 17872950, 21988832]; E2F5 [HPRD, Wang; PMID 12789259, 7760804]; EGR1 [HINT, HPRD, InnateDB, Lit-BM-17; PMID 15225550, 15286281, 20018936, 20089040, 9806899]; EPAS1 [HPRD, SPIKE, Wang; PMID 15261140, 17145710, 8917528]; ETS2 [HINT, HPRD; PMID 10358095, 10942770]; EWSR1 [HINT, Lit-BM-17; PMID 18509338, 21988832, 24999758]; FOS [BioGRID, HINT; PMID 19064921, 15286281, 21937452, 24069158]; GABPA [BioGRID, HINT, HPRD, InnateDB; PMID 17304221, 9990060, 16581781]; GRB2 [Lit-BM-17, SPIKE; PMID 20936779, 21988832]; GRIP1 [HINT, Lit-BM-17, Wang; PMID 11997499, 15731352]; GTF2B [HPRD, SPIKE; PMID 10330164]; ING1 [HPRD, SPIKE; PMID 12015309, 16713569]; IRF2 [HPRD, InnateDB; PMID 11304541]; IRF7 [HPRD, InnateDB; PMID 12604599]
112. Binding partners, no direction known: JMY [HPRD, Lit-BM-17, Wang; PMID 10518217]; KAT2A [HPRD, Wang; PMID 9742083]; KLF4 [BioGRID, HINT; PMID 20711222, 17908689]; LEF1 [HPRD, Wang; PMID 12446687]; MAF [HPRD, Lit-BM-17; PMID 11943779]; MAP3K5 [SPIKE; PMID 20936779]; MAPT [BioGRID, HINT; PMID 29734651, 20869593, 23962722]; NAP1L1 [HINT, HPRD, Lit-BM-17, SPIKE; PMID 11073993, 11940655, 14966293, 30902546, 17145710]; NAP1L4 [HPRD, Lit-BM-17; PMID 11073993]; NCOA1 [CancerCellMap, HINT, HPRD, NetPath, SPIKE, Wang; PMID 15688032, 10973497, 12208951, 11113179, 16713569]; NEUROD1 [BioGRID, HINT, HPRD; PMID 10545951, 11756538, 14752053]; NFATC2 [HPRD, Wang; PMID 9625762]; NFYA+NFYB+NFYC [SPIKE; PMID 10075648]; NFYB [BioGRID, HINT, HPRD, SPIKE; PMID 9799238, 10075648]; NOTCH1 [HINT, HPRD, Lit-BM-17, NetPath, SPIKE, Wang; PMID 11604511, 22100894, 19838210, 14500836]; NPAS2 [HPRD, SPIKE; PMID 14645221]; NR3C1 [BioGRID, Wang; PMID 17884810, 23125313]; PAK2 [SPIKE; PMID 20936779]; PAX8 [HPRD, Lit-BM-17; PMID 10924503]; PIAS3 [HPRD, Wang; PMID 14691252]; POU3F2 [HPRD, IntAct, Lit-BM-17; PMID 11029584]; PPARA [BioGRID, HINT, HPRD, Lit-BM-17; PMID 26983400, 10336495, 18797151, 9407140]; PPARD [HINT, HPRD, Lit-BM-17; PMID 16930961, 18797151, 10567538]; PPARG [HINT, Lit-BM-17, SPIKE; PMID 10075656, 10944516, 11500849, 12040021, 12479814, 14701856, 17468099, 11287611, 22787115, 17145710]; PTMA [BioGRID, HINT, HPRD, SPIKE; PMID 11967287, 10891508, 16713569]; RAD23A [HPRD, SPIKE; PMID 11196199, 16713569]; RARA [InnateDB, SPIKE, Wang; PMID 8616895, 8779723]; RARB [SPIKE, Wang; PMID 8779723]; RARG [SPIKE, Wang; PMID 8779723]; RBM14 [HPRD, SPIKE; PMID 11443112, 16713569]
113. Binding partners, no direction known: REL [BioGRID, HINT; PMID 21232847, 19948376, 24529102]; RORA [HPRD, Lit-BM-17, SPIKE; PMID 9862959, 16713569]; SIRT2 [BioGRID, HINT; PMID 18995842, 18722353, 23934153]; SNAI1 [BioGRID, HINT; PMID 28296173, 25314079]; SNIP1 [CancerCellMap, HPRD, NetPath, SPIKE, Wang; PMID 10887155]; SOX9 [BioGRID, HPRD; PMID 12732631]; STAT1 [BioGRID, HPRD, InnateDB, Wang; PMID 34112215, 15824515, 8986769, 9843502, 18566411]; STAT2 [BioGRID, HINT, InnateDB, Wang; PMID 18678383, 10464260, 15154850]; STAT5B [HINT, HPRD, Wang; PMID 14726487, 9989503]; STRAP [BioGRID, SPIKE; PMID 18451878]; SUB1 [BioGRID, HINT, HPRD; PMID 11279157, 19570987]; TAL1 [HINT, HPRD; PMID 10490830, 11118214, 11756538]; TCF3 [HINT, HPRD; PMID 12435739, 14752053, 15934135, 22207202, 32098872]; TCF4 [HPRD, SPIKE, Wang; PMID 17410209]; TCF7L2 [HINT, HPRD, InnateDB, Wang; PMID 12446687, 12861022]; TFAP2A [BioGRID, HPRD, Lit-BM-17, SPIKE; PMID 25669978, 12586840, 17145710]; TWIST1 [HPRD, SPIKE; PMID 10025406]; UBE2I [HINT, HPRD, SPIKE; PMID 12718889, 8824223, 16713569]; XRCC6 [HINT, Lit-BM-17; PMID 15023334, 21988832]; ZBTB17 [HPRD, SPIKE; PMID 12840021, 17145710]; ZNF148 [BioGRID, HPRD; PMID 21828133, 10899165]

Intercellular roles and location: intracellular, receptor
SIGNOR pathways: COVID-19 Causal Network; Fibrosis; SARS-CoV FIBROSIS
NetPath pathways: Androgen receptor (AR); Interleukin-4 (IL-4); Interleukin-6 (IL-6); Kit Receptor; Leptin; Notch; Oncostatin-M (OSM); Prolactin; Transforming growth factor beta (TGF-beta) receptor; Tumor necrosis factor (TNF) alpha
SignaLink pathways: JAK/STAT; Notch